TAFA4 (Homo sapiens): relations recorded in Comparative Toxicogenomics Database
This database curates links between chemicals and genes. Its gene-to-gene pairs are inferred by rule, often only because both genes are linked to the same chemical, so the cited papers may not show a direct effect.

TAFA4 has its expression controlled by NOG [PMID 27188386].
TAFA4 is affected by 17beta-hydroxy-5alpha-androstan-3-one [PMID 29581250]; 2,3,7,8-tetrachlorodibenzodioxine [PMID 20106945, 21632981]; CGP 52608 [PMID 28238834]; aflatoxin B1 [PMID 21641981]; benzo[a]pyrene [PMID 20106945, 21632981, 27901495]; bis(2-ethylhexyl) phthalate [PMID 31163220]; bisphenol A [PMID 31601247]; cyclosporin A [PMID 25562108]; dorsomorphin [PMID 27188386]; entinostat [PMID 26272509, 27188386]; ethanol [PMID 31059573]; fonofos [PMID 22847954]; parathion [PMID 22847954]; quercetin [PMID 21632981]; terbufos [PMID 22847954]; trichostatin A [PMID 24935251]; triclosan [PMID 30510588]; valproic acid [PMID 23179753, 24383497, 24935251, 25192806, 25979313, 26272509 and 3 more].
TAFA4 is in a complex with RORA.